Organism: Homo sapiens
Source: CollecTRI2
Regulator class: candidate transcription cofactor
Content: signed links from curated resources and from text mining of abstracts (ExTRI2); counts in brackets are statements of an increase or a decrease

Activated targets (9):
- SOCS3 (suppressor of cytokine signaling 3): ExTRI2; PMID 37504513
- CCNA1 (cyclin A1): ExTRI2 (2 up, 0 down); PMID 34791227
- DGAT1 (diacylglycerol O-acyltransferase 1): ExTRI2; PMID 36535362
- PPARG (peroxisome proliferator activated receptor gamma): ExTRI2 (5 up, 0 down); PMID 36535362, 34791227, 37207806, 15131127
- CCL2 (C-C motif chemokine ligand 2): ExTRI2 (2 up, 0 down); PMID 32752134
- ACSL5 (acyl-CoA synthetase long chain family member 5): ExTRI2; PMID 36535362
- STAT6 (signal transducer and activator of transcription 6): ExTRI2; PMID 37504513
- CD36 (CD36 molecule (CD36 blood group)): ExTRI2; PMID 32752134
- ACTA2 (actin alpha 2, smooth muscle): ExTRI2; PMID 37504513

Repressed targets (6):
- ABCA1 (ATP binding cassette subfamily A member 1): ExTRI2; PMID 32752134
- ABCG1 (ATP binding cassette subfamily G member 1): ExTRI2; PMID 32752134
- ARG1 (arginase 1): ExTRI2; PMID 37504513
- CD163 (CD163 molecule): ExTRI2; PMID 32752134
- MRC1 (mannose receptor C-type 1): ExTRI2; PMID 32752134
- SCARB1 (scavenger receptor class B member 1): ExTRI2; PMID 32752134

Targets with no sign in the literature, given a positive sign by the database's default rules (2):
- SLC1A5 (solute carrier family 1 member 5): ExTRI2; PMID 30935948
- CDK2 (cyclin dependent kinase 2): ExTRI2; PMID 34791227

Regulator: LGALS12 (galectin 12)
